MNXR149365: 10-deoxysarpagine,NADPH:oxygen oxidoreductase (10-hydroxylating)

Reaction: H(+) + 10-deoxysarpagine + O2 + NADPH = NADP(+) + sarpagine + H2O
Mass and charge balanced.
EC numbers: 1.14.13.91 (Transferred entry: 1.14.14.136)

The same reaction in each source database:
- ModelSEED rxn04061 (10-deoxysarpagine,NADPH:oxygen oxidoreductase (10-hydroxylating); DOSH; R05828; deoxysarpagine hydroxylase): NADPH + O2 + H+ + Sarpagan-17-ol = H2O + NADP + Sarpagine
- ModelSEED rxn35624 (10-deoxysarpagine,NADPH:oxygen oxidoreductase (10-hydroxylating); 1.14.13.91-RXN.v.metaexp.NADP_NADPH; DOSH; deoxysarpagine hydroxylase): NADPH + O2 + H+ + Sarpagan-17-ol = H2O + NADP + Sarpagine
